dTDP-D-olivose, dTDP-D-oliose and dTDP-D-mycarose biosynthesis in Streptomyces coelicolor A3(2)
Subsystem of Sco-GEM, a genome-scale metabolic model of Streptomyces coelicolor A3(2). It holds 2 reactions and 1 gene.
The model file names no subsystems; reactions are grouped by the subsystem or pathway that their identifiers have in BiGG, VMH, KEGG or MetaCyc, so a group may be only a fragment of its pathway.

1. dTDP-4-oxo-2,6-dideoxy-D-glucose 4-ketoreductase (dTDP-D-olivose producing) (DGLUC4KR)
   dTDP-4-dehydro-2,6-dideoxy-alpha-D-threo-hexopyranose + H+ + NADPH → dTDP-alpha-D-olivose + NADP+  (cytoplasm)
   Genes: G_SCO0392
   MetaNetX MNXR117809

2. dTDP-4-oxo-2,6-dideoxy-D-glucose 3-C-methyltransferase (DGLUCMT)
   S-Adenosyl-L-methionine + dTDP-4-dehydro-2,6-dideoxy-alpha-D-threo-hexopyranose → S-Adenosyl-L-homocysteine + dTDP-4-dehydro-3-C-methyl-2,6-dideoxy-alpha-D-glucose + H+  (cytoplasm)
   Genes: G_SCO0392
   MetaNetX MNXR117811